Organism: Homo sapiens

Receptors in cell-cell communication lists:
1. CYSLTR1 (Cysteinyl leukotriene receptor 1): listed by CellChatDB v2; CysLTs signalling; non-protein signaling; PMID 33753496
2. CYSLTR2 (Cysteinyl leukotriene receptor 2): listed by CellChatDB v2; CysLTs signalling; non-protein signaling; PMID 33753496

Ligand: LTE4 (made or released through DPEP1)